Pathway options for sialic acid glycoengineering
Metabolic glycoengineering: Sialic acid and beyond. Jian Du, et al. Glycobiology. 2009 Dec;19(12):1382-1401. PMC2770326, F4

Pathway options for sialic acid glycoengineering. Analogs can be introduced into the sialic acid metabolic machinery (as shown in detail in Figure 2) at several points. (A) GlcNAc analogs can enter the hexosamine pathway by salvage mechanisms but subsequent entry into the sialic acid pathway is severely restricted by the strict substrate specificity of GNE. (B) ManNAc analogs can feed directly into the canonical sialic acid pathway but constraints on the size and position of nonnatural modifications to this metabolite are posed by the bottleneck enzyme NANS. (C) Sialic acid analogs bypass the NANS bottleneck and can be modified at both the C5 (N-acyl) and C9 (OH) positions. (D) CMP-Neu5Ac analogs enter the pathway at the final stage and need only to be processed by sialyltransferases; however, the membrane impermeability of these compounds severely restricts their intake into the Golgi lumen where they are required for biosynthetic incorporation. Additional analogs, and literature references for the analogs shown in this figure, are provided in Table S2 of the Supplementary Data available online.

Text mining of the figure suggests these Homo sapiens genes: COCH, GNE, NANS
